Organism: Homo sapiens

Regulation collected from pathway and interaction resources:
Binding partners, no direction known: USH1C [HINT, HPRD, HuRI; PMID 15461667, 33961781]

Intercellular roles and location: intracellular

Target: ANKS4B
Identifier: Q8N8V4
Protein name: Ankyrin repeat and SAM domain-containing protein 4B